Hexachlorobenzene
Rattus norvegicus, Comparative Toxicogenomics Database, MeSH D006581

Hexachlorobenzene results in increased expression of mRNA:
- Ackr2, Alas2, Alox15, Anxa1, C1qb, C1s, C4bpa, Capg, Cat, Ccl20, Cd14, Cd36, Cd52, Cd59b, Cd63, Cd9, Cish, Clec4f, Cma1, Cp, Cpa3, Csf2rb, Cxcl1, Cxcl6, Cxcr4, Cyp1a1, Cyp1b1, Cyp2a3, Cyp3a2, Cyp4a8, Cyp7b1, Emb, Ephx1, Fcer1a, Fcgr2a, Fcgrt, Fn1, Gclm, Glycam1, Gsta3, Gstm2, Hdc, Hmbs, Hmox1, Hp, Hspe1, Icam1, Igg-2a, Il18, Il6, Il6st, Lcn2, Lman1, Mcpt10, Mcpt3, Mcpt4, Mcpt8, Mmp9, Mpst, Mt1a, Orm1, Pglyrp1, Plpp2, Prdx2, Ratnp-3b, RT1-Bb, RT1-S3, S100a8, S100a9, Socs3, Sod1, Stat1, Sult1a1, Sult1e1, Tf, Timp1, Timp2, Tnfrsf1a, Ugt2b1, Ugt8, Vcam1 (PMID 15159207)
- Abcc3, Nqo1, Scnn1a, Txnrd1 (PMID 23153324)
- Ifng, Il2, Il2ra (PMID 9465272)
- Casp3 (PMID 19815060)
- Cyp1a2 (PMID 2856071)
- Tgfb1 (PMID 19182106)

Hexachlorobenzene affects the expression of mRNA:
- Aif1, Alad, Alox5ap, Casp1, Cd24, Cd48, Cd5, Cxcl10, Cyp3a23-3a1, Glg1, Gpx3, Gsta2, Igsf6, Il1b, Il2rb, Map3k1, Mapk14, Ppox, Rgcc, RT1-Db1, Socs2, Sod2, Sod3, Tfrc, Urod (PMID 15159207)
- Ifng, Il10 (PMID 11119253)
- Hmox1 (PMID 22954530)
- RT1-Bb (PMID 17202759)

Hexachlorobenzene results in decreased expression of mRNA:
- Art2b, Cd37, Cd3d, Cd247, Cd74, Cyp2e1, Ephx2, Fcer2, Gstm1, RT1-DMa, RT1-DMb, Hsd17b2, Hsp90ab1, Il15, Irf1, Sh2b3, Mtor, Por, RT1-Da, Tcrb, Tgfb3, Tsc22d1 (PMID 15159207)
- Med16, Nr1d1, Txnrd1 (PMID 23153324)
- Gjb1, Gjb2 (PMID 12117784)
- Dio2 (PMID 29277037)

Hexachlorobenzene results in increased expression of protein:
- Cyp1a2, Cyp2b1, Cyp2e1, Fos, Gstp1 (PMID 10696772)
- Fas, Faslg, Tgfb1 (PMID 21787832)
- Igf1r, Insr, Irs1 (PMID 16237195)
- AGTR1 (PMID 29277037)
- Cdkn1b (PMID 25093615)
- Cyp1a1 (PMID 2539049)
- Jun (PMID 9630449)
- Prl (PMID 22245120)

Hexachlorobenzene results in increased activity of protein:
- Alpl, Got1, Gpt, Gpx1 (PMID 30064338)
- Casp3, Casp8, Casp9 (PMID 21787832)
- CASP10 (PMID 23708402)
- Dio1 (PMID 15664263)

Hexachlorobenzene results in decreased expression of protein:
- Esr1, Nos3, Pcna (PMID 29277037)
- Fshb, Lhb (PMID 22245120)
- Gjb1, Gjb2 (PMID 12117784)
- Bid (PMID 21787832)
- Slc2a4 (PMID 31923579)

Hexachlorobenzene results in increased phosphorylation of protein:
- Mapk3, Mapk8 (PMID 23708402)
- Egfr (PMID 18295415)
- Esr1 (PMID 22245120)
- Irs1 (PMID 16237195)
- Mapk1 (PMID 21787832)

Hexachlorobenzene affects the localization of protein:
- Mapk1, Mapk3 (PMID 22245120)
- Ahr (PMID 29277037)
- Aifm1 (PMID 23708402)

Hexachlorobenzene results in decreased activity of protein:
- Cat, Sod1 (PMID 30064338)
- Dio1 (PMID 15664263)
- Gsk3b (PMID 16679308)

Hexachlorobenzene affects the expression of protein:
- Il10, Il4 (PMID 11119253)
- Ldha (PMID 30064338)

Hexachlorobenzene binds to protein:
- Ahr (PMID 2539049)
- Ttr (PMID 2043046)

Hexachlorobenzene results in increased localization of protein:
- Ahr (PMID 18295415)

Hexachlorobenzene results in increased methylation of promoter alternative form:
- Cdkn2a (PMID 26431795)

Hexachlorobenzene affects the secretion of protein:
- Ins1 (PMID 31923579)

Interactions in context:
- [Diethylnitrosamine co-treated with Hexachlorobenzene] results in increased expression of AHR protein (PMID 26219504)
- Hexachlorobenzene inhibits the reaction [Tetrachlorodibenzodioxin binds to AHR protein] (PMID 2539049)
- 6-hydroxy-2,5,7,8-tetramethylchroman-2-carboxylic acid inhibits the reaction [Hexachlorobenzene affects the localization of AIFM1 protein] (PMID 23708402)
- Reactive Oxygen Species promotes the reaction [Hexachlorobenzene affects the localization of AIFM1 protein] (PMID 23708402)
- AKT1 protein promotes the reaction [Hexachlorobenzene results in decreased expression of GJB1 mRNA] (PMID 17150971)
- AKT1 protein promotes the reaction [Hexachlorobenzene results in decreased expression of GJB1 protein] (PMID 17150971)
- Hexachlorobenzene results in increased activity of and results in increased localization of AKT1 protein (PMID 16679308)
- [Hexachlorobenzene co-treated with Methylnitrosourea] results in increased phosphorylation of AKT2 protein (PMID 22245120)
- Vitamin E inhibits the reaction [Hexachlorobenzene results in increased activity of ALPL protein] (PMID 30064338)
- 2-(2-amino-3-methoxyphenyl)-4H-1-benzopyran-4-one inhibits the reaction [Hexachlorobenzene results in increased activity of CASP3 protein] (PMID 23708402)
- Hexachlorobenzene results in increased cleavage of and results in increased activity of CASP9 protein (PMID 19182106)
- Vitamin E inhibits the reaction [Hexachlorobenzene results in decreased activity of CAT protein] (PMID 30064338)
- [Hexachlorobenzene results in decreased activity of GSK3B protein] which results in decreased expression of CDH1 protein (PMID 16679308)
- AG 1879 inhibits the reaction [SRC protein promotes the reaction [Hexachlorobenzene results in increased phosphorylation of EGFR protein]] (PMID 18295415)
- Hexachlorobenzene promotes the reaction [EGFR protein binds to SRC protein] (PMID 18295415, 22245120)
- Hexachlorobenzene promotes the reaction [Methylnitrosourea promotes the reaction [EGFR protein binds to SRC protein]] (PMID 22245120)
- Hexachlorobenzene promotes the reaction [Methylnitrosourea results in increased phosphorylation of EGFR protein] (PMID 22245120)
- Hexachlorobenzene results in increased phosphorylation of and results in decreased expression of EGFR protein (PMID 22245120)
- Methylnitrosourea promotes the reaction [Hexachlorobenzene promotes the reaction [EGFR protein binds to SRC protein]] (PMID 22245120)
- Methylnitrosourea promotes the reaction [Hexachlorobenzene results in increased phosphorylation of EGFR protein] (PMID 22245120)
- SRC protein promotes the reaction [Hexachlorobenzene results in increased phosphorylation of EGFR protein] (PMID 18295415)
- Hexachlorobenzene promotes the reaction [ESR1 protein binds to SRC protein] (PMID 22245120)
- Hexachlorobenzene promotes the reaction [Methylnitrosourea results in decreased phosphorylation of ESR1 protein] (PMID 22245120)
- Methylnitrosourea inhibits the reaction [Hexachlorobenzene promotes the reaction [ESR1 protein binds to SRC protein]] (PMID 22245120)
- Hexachlorobenzene inhibits the reaction [Methylnitrosourea results in decreased expression of FSHB protein] (PMID 22245120)
- Estradiol affects the reaction [Hexachlorobenzene results in increased expression of GJB1 mRNA] (PMID 12117784)
- Vitamin E inhibits the reaction [Hexachlorobenzene results in increased activity of GOT1 protein] (PMID 30064338)
- Vitamin E inhibits the reaction [Hexachlorobenzene results in increased activity of GPT protein] (PMID 30064338)
- Vitamin E inhibits the reaction [Hexachlorobenzene results in increased activity of GPX1 protein] (PMID 30064338)
- Hexachlorobenzene inhibits the reaction [Methylnitrosourea results in increased expression of IGF1R protein] (PMID 16237195)
- Hexachlorobenzene inhibits the reaction [Methylnitrosourea results in increased phosphorylation of IRS1 protein] (PMID 16237195)
- Vitamin E inhibits the reaction [Hexachlorobenzene affects the expression of LDHA protein] (PMID 30064338)
- [Hexachlorobenzene results in increased abundance of Reactive Oxygen Species] which results in increased phosphorylation of and results in increased activity of MAPK1 protein (PMID 23708402)
- [Hexachlorobenzene results in increased abundance of Reactive Oxygen Species] which results in increased phosphorylation of and results in increased activity of MAPK3 protein (PMID 23708402)
- Vitamin E inhibits the reaction [Hexachlorobenzene results in decreased activity of SOD1 protein] (PMID 30064338)
- Hexachlorobenzene promotes the reaction [Methylnitrosourea results in increased phosphorylation of SRC protein] (PMID 22245120)
- Hexachlorobenzene results in increased expression of and results in increased phosphorylation of and results in increased activity of SRC protein (PMID 18295415)
- Hexachlorobenzene results in increased phosphorylation of and results in increased expression of SRC protein (PMID 22245120)
- Methylnitrosourea promotes the reaction [Hexachlorobenzene results in increased phosphorylation of SRC protein] (PMID 22245120)
- Hexachlorobenzene affects the expression of and affects the phosphorylation of STAT5B protein (PMID 22245120)

Effects on cell and tissue processes:
- Hexachlorobenzene results in decreased cell population proliferation, in Aorta, Abdominal, Myocytes, Smooth Muscle (PMID 29277037)
- Hexachlorobenzene affects cell redox homeostasis, in Liver (PMID 30064338)
- Vitamin E inhibits the reaction [Hexachlorobenzene affects cell redox homeostasis], in Liver (PMID 30064338)
- Hexachlorobenzene affects glucose import, in Muscle Fibers, Skeletal, Cell Line (PMID 31923579)
- [Hexachlorobenzene affects glucose import] which results in decreased uptake of 2-(N-(7-nitrobenz-2-oxa-1,3-diazol-4-yl)amino)-2-deoxyglucose, in Muscle Fibers, Skeletal, Cell Line (PMID 31923579)
- INS1 protein affects the reaction [[Hexachlorobenzene affects glucose import] which results in decreased uptake of 2-(N-(7-nitrobenz-2-oxa-1,3-diazol-4-yl)amino)-2-deoxyglucose], in Muscle Fibers, Skeletal, Cell Line (PMID 31923579)
- Hexachlorobenzene results in increased membrane lipid catabolic process, in Liver (PMID 30064338)
- Vitamin E inhibits the reaction [Hexachlorobenzene results in increased membrane lipid catabolic process], in Liver (PMID 30064338)
- Hexachlorobenzene results in increased negative regulation of mitotic cell cycle, in Thyroid Gland, Cell Line (PMID 25093615)
- Hexachlorobenzene affects reactive nitrogen species metabolic process, in Muscle Fibers, Skeletal, Cell Line (PMID 31923579)
- [Hexachlorobenzene affects reactive nitrogen species metabolic process] which results in decreased abundance of Nitric Oxide, in Muscle Fibers, Skeletal, Cell Line (PMID 31923579)
- Hexachlorobenzene affects reactive oxygen species metabolic process, in Muscle Fibers, Skeletal, Cell Line, Intracellular Space (PMID 31923579)
- Hexachlorobenzene affects reactive oxygen species metabolic process, in Insulin-Secreting Cells, Cell Line, Intracellular Space (PMID 31923579)
- [Hexachlorobenzene affects reactive oxygen species metabolic process] which results in increased abundance of Reactive Oxygen Species, in Muscle Fibers, Skeletal, Cell Line, Intracellular Space (PMID 31923579)
- [Hexachlorobenzene affects reactive oxygen species metabolic process] which results in increased abundance of Reactive Oxygen Species, in Insulin-Secreting Cells, Cell Line, Intracellular Space (PMID 31923579)
- Hexachlorobenzene affects regulation of blood pressure, in Tail (PMID 29277037)
- Hexachlorobenzene affects superoxide anion generation, in Muscle Fibers, Skeletal, Cell Line (PMID 31923579)
- [Hexachlorobenzene affects superoxide anion generation] which results in increased abundance of Peroxynitrous Acid, in Muscle Fibers, Skeletal, Cell Line (PMID 31923579)
- Hexachlorobenzene inhibits the reaction [Norepinephrine results in increased vascular associated smooth muscle contraction], in Aorta, Abdominal (PMID 29277037)
